Norpregnenes
Homo sapiens, Comparative Toxicogenomics Database, MeSH D009652

Interactions in context:
- F5 protein mutant form results in increased susceptibility to Norpregnenes (PMID 7500743)
